A compound

[Properties]
Formula: C19H19NO4
Exact mass: 325.1314
Mol weight: 325.36

The compound described above: Amurensine
KEGG compound C09333

[Cross-references]
CAS: 10481-92-2
PubChem: 11524
ChEBI: 2688
KNApSAcK: C00001801
J-GLOBAL: J92.901H
